A KEGG ortholog group

Modules
Multidrug resistance, efflux pump MexPQ-OpmE (M00769)

Functional classification
KEGG Orthology (KO) > Brite Hierarchies > Protein families: signaling and cellular processes > Transporters
KEGG Orthology (KO) > Brite Hierarchies > Protein families: signaling and cellular processes > Antimicrobial resistance genes
Transporters > Other transporters > Electrochemical potential-driven transporters
Antimicrobial resistance genes > Gene sets > Multipdrug resistance modules > Multidrug resistance, efflux pump MexPQ-OpmE

Name of this ortholog: gold/copper resistance efflux pump
KEGG ortholog K19594
Symbol: gesB, mexQ

Genes in model organisms
Pseudomonas aeruginosa PAO1: PA3522

Cross-references
COG: COG0841
TC: 2.A.6.2.25 2.A.6.2.34

References
Thaden JT et al. Quorum-sensing regulation of a copper toxicity system in Pseudomonas aeruginosa. J Bacteriol 192:2557-68 (2010) doi:10.1128/JB.01528-09
Mima T et al. Gene cloning and properties of the RND-type multidrug efflux pumps MexPQ-OpmE and MexMN-OprM from Pseudomonas aeruginosa. Microbiol Immunol 49:999-1002 (2005) doi:10.1111/j.1348-0421.2005.tb03696.x
